Organism: Escherichia coli K-12 MG1655
Location: Cell inner membrane; Multi-pass membrane protein
General function: Involved in transporter activity
Specific function: Catalyzes the uptake of tartrate in exchange for intracellular succinate. Essential for anaerobic L-tartrate fermentation

## Metabolites
Succinic acid; Tartaric acid

## Gene Ontology
Component: cell part; membrane
Function: transporter activity
Process: cation transport; establishment of localization; ion transport; monovalent inorganic cation transport; sodium ion transport; transmembrane transport; transport

## References
PMID 9278503, PMID 7984428, PMID 15919996, PMID 16738553, PMID 17172328, PMID 3297921, PMID 16804186, PMID 9696764

Protein: L-tartrate/succinate antiporter (ttdT, b3063, UniProt P39414); also called Tartrate carrier, Tartrate transporter